Text mining of the figure suggests these Homo sapiens genes: PLCZ1, PLCD4, PLCB2, PLCB3, PLCE1, PLCB4, PLCD3, PLCB1, PLCG1, PLCG2, NMUR1, TP53, BAX, CA2, PLCD1

Caption: atRAL is a major byproduct of the retinoid cycle with cellular toxicity. Any events, which induce delay of atRAL clearance from photoreceptors, cause excess accumulation of atRAL resulting in mitochondria mediated apoptotic cell death. In atRAL mediated cell death pathway, following cellular events can be involved. Excess levels of atRAL can activate G protein coupled receptors (GPCR), which increase [Ca2+]i levels via PLC/IP3signaling. Increase of [Ca2+]i cause ROS production via NADPH oxidase activation, which can be attenuated by 2-APB. Next, ROS can induce DNA damage resulting in p53 phosphorylation. Finally, phosphorylated p53 can activate Bax, resulting in mitochondrial apoptotic cell death. Bax activation can be reduced by Bax inhibitory peptide.
Paper: All-trans-retinal induces Bax activation via DNA damage to mediate retinal cell apoptosis. Osamu Sawada, et al. Exp Eye Res. ;123:27-36. PMC4083191, Figure 7
Pathway figure: All-trans-retinal induces Bax activation via DNA damage to mediate retinal cell apoptosis
